L-lysine degradation via saccharopine pathway in Homo sapiens (Human)

Class: Amino-acid degradation

Sub-pathway: glutaryl-CoA from L-lysine
Step 1 of 6: Alpha-aminoadipic semialdehyde synthase, mitochondrial, gene AASS, UniProt Q9UDR5, EC 1.5.1.8, 1.5.1.9
  L-lysine + 2-oxoglutarate + NADPH + H(+) => L-saccharopine + NADP(+) + H2O [RHEA:19373] PMID:10775527, PMID:463877
  L-saccharopine + NAD(+) + H2O => (S)-2-amino-6-oxohexanoate + L-glutamate + NADH + H(+) [RHEA:24520] PMID:10775527, PMID:463877
  Location: Mitochondrion
  Evidence for the pathway: experimental (PMID:10775527)
Step 2 of 6: Alpha-aminoadipic semialdehyde synthase, mitochondrial, gene AASS, UniProt Q9UDR5, EC 1.5.1.8, 1.5.1.9
  L-lysine + 2-oxoglutarate + NADPH + H(+) => L-saccharopine + NADP(+) + H2O [RHEA:19373] PMID:10775527, PMID:463877
  L-saccharopine + NAD(+) + H2O => (S)-2-amino-6-oxohexanoate + L-glutamate + NADH + H(+) [RHEA:24520] PMID:10775527, PMID:463877
  Location: Mitochondrion
  Function: Bifunctional enzyme that catalyzes the first two steps in lysine degradation.
  Evidence for the pathway: experimental (PMID:10775527)
Step 4 of 6: Kynurenine/alpha-aminoadipate aminotransferase, mitochondrial, gene AADAT, UniProt Q8N5Z0, EC 2.6.1.39, 2.6.1.4, 2.6.1.63, 2.6.1.7, 2.6.1.73
  glycine + 2-oxoglutarate = glyoxylate + L-glutamate [RHEA:14089] PMID:18620547
  L-kynurenine + 2-oxoglutarate => kynurenate + L-glutamate + H2O [RHEA:65560] PMID:18056995, PMID:18620547
  L-kynurenine + glyoxylate => kynurenate + glycine + H2O [RHEA:65896] PMID:18620547
  3-hydroxy-L-kynurenine + glyoxylate = xanthurenate + glycine + H2O [RHEA:65900] PMID:18620547
  2-oxohexanoate + L-kynurenine => L-2-aminohexanoate + kynurenate + H2O [RHEA:66060] PMID:18620547
  3-phenylpyruvate + L-kynurenine => kynurenate + L-phenylalanine + H2O [RHEA:66092] PMID:18620547
  4-methylsulfanyl-2-oxobutanoate + L-kynurenine => kynurenate + L-methionine + H2O [RHEA:69096] PMID:18620547
  2-oxo-3-sulfanylpropanoate + L-kynurenine => kynurenate + L-cysteine + H2O [RHEA:69104] PMID:18620547
  indole-3-pyruvate + L-kynurenine => kynurenate + L-tryptophan + H2O [RHEA:66052] PMID:18620547
  2-oxopentanoate + L-kynurenine => L-2-aminopentanoate + kynurenate + H2O [RHEA:66076] PMID:18620547
  4-methyl-2-oxopentanoate + L-kynurenine => kynurenate + L-leucine + H2O [RHEA:66068] PMID:18620547
  L-2-aminoadipate + 2-oxoglutarate => 2-oxoadipate + L-glutamate [RHEA:12601] PMID:12126930, PMID:18620547
  glyoxylate + L-methionine = 4-methylsulfanyl-2-oxobutanoate + glycine [RHEA:22884] PMID:18620547
  L-2-aminoadipate + glyoxylate => 2-oxoadipate + glycine [RHEA:69112] PMID:18620547
  L-tyrosine + glyoxylate = 3-(4-hydroxyphenyl)pyruvate + glycine [RHEA:69116] PMID:18620547
  glyoxylate + L-phenylalanine = 3-phenylpyruvate + glycine [RHEA:69120] PMID:18620547
  L-tryptophan + glyoxylate = indole-3-pyruvate + glycine [RHEA:69124] PMID:18620547
  L-leucine + glyoxylate = 4-methyl-2-oxopentanoate + glycine [RHEA:69128] PMID:18620547
  2-oxobutanoate + L-kynurenine => (2S)-2-aminobutanoate + kynurenate + H2O [RHEA:66044]
  2-oxoadipate + L-kynurenine => L-2-aminoadipate + kynurenate + H2O [RHEA:70047]
  Cofactors: pyridoxal 5'-phosphate
  Regulation: Kynurenine transaminase activity is competitively inhibited by aminoadipate, asparagine, glutamate, histidine, cysteine, lysine, 3-hydroxy-kynurenine and phenylalanine.
  Location: Mitochondrion
Step 6 of 6: Dihydrolipoyllysine-residue succinyltransferase component of 2-oxoglutarate dehydrogenase complex, mitochondrial, gene DLST, UniProt P36957, EC 2.3.1.61
  N(6)-[(R)-S(8)-succinyldihydrolipoyl]-L-lysyl-[protein] + CoA => N(6)-[(R)-dihydrolipoyl]-L-lysyl-[protein] + succinyl-CoA [RHEA:15213] PMID:30929736
  Cofactors: (R)-lipoate
  Location: Mitochondrion matrix. Nucleus
